Canonical glutaminolysis pathway
Non-Coding RNAs as Key Regulators of Glutaminolysis in Cancer. Yunuen Ortiz-Pedraza, et al. Int J Mol Sci. 2020 Apr;21(8):2872. PMC7216265, F1

Canonical glutaminolysis pathway. Glutamine is captured in the outer cell membrane through different amino acid transporters such as solute carrier (SLC)1A3, alanine, serine, cysteine, and glutamate transporter (ASCT2/SLC1A5), L-type amino acid transporter 1 (LAT1), sodium-neutral amino acid transporters (SNATs), sodium-independent cysteine–glutamate antiporter (xCT) or SLC7A3. Once in the mitochondria, glutamine is converted to glutamate through glutaminase 1 and glutaminase 2 (GLS, GLS2); inversely, glutamine synthetase (GS) can generate glutamine from glutamate. Glutamate dehydrogenase (GDH) catalyzes the conversion of glutamate to α-ketoglutarate (α-kG) and ammonia. Additionally, α-kG can also be obtained from the isocitrate that is derived from the tricarboxylic acid cycle (TCA); this reaction is catalyzed by isocitrate dehydrogenase 2 (IDH2), and isocitrate is previously obtained from citrate by the activity of aconitase 2 (ACO2). In the cytoplasm, isocitrate dehydrogenase 1 (IDH1) mediates the conversion of α-kG to isocitrate, then isocitrate is transformed into citrate through aconitase 1 (ACO1), which, in turn, is converted to acetyl-coenzyme A (acetyl-CoA) via adenosine triphosphate (ATP) citrate lyase (ACLY), finally producing fatty acids through the activity of fatty acid synthase (FASN). Moreover, α-kG is generated from oxaloacetate (OAA) by glutamate–oxaloacetate transaminases 1 and 2 (GOT1 and GOT2) in the cytoplasm and mitochondria, respectively. Then, cytoplasmic OAA is converted to malate by malate dehydrogenase 1 (MDH1), and further to pyruvate and nicotinamide adenine dinucleotide phosphate (NADPH) by malic enzyme 1 (ME1). Meanwhile, mitochondrial OAA is formed from malate by malate dehydrogenase 2 (MDH2). Additionally, glutamate is transformed to glutamic-γ-semialdehyde (GSA) by delta-1-pyrroline-5-carboxylate synthase (P5CS), which is interconverted to pyrroline-5-carboxylate (P5C) and turned into proline through pyrroline-5-carboxylate reductase (PYCR); conversely, proline is oxidized to P5C by proline–dehydrogenase/proline–oxidase (PRODH/POX) impacting the production of H2O or O−2. Moreover, p53 and c-Myc promote the transcription of several proteins related to glutamine metabolism.

Automatic matches of the figure's words to Homo sapiens gene names (unchecked): GPT, ME1, GLS2, GLUL, MDH1, GLS, MDH2, ASNS, IDH2, ACO2, PRODH, ATF4, ACLY, SLC7A3, ACO1, FASN, IDH1
